Left side:
- 2,3-bis-O-(phytanyl)-sn-glycerol 1-phosphate [2,3-bis-O-phytanyl-sn-glycerol 1-phosphate(2−)]: CHEBI:73125; formula C43H87O6P, charge -2; SMILES CC(C)CCC[C@@H](C)CCC[C@@H](C)CCC[C@@H](C)CCOC[C@@H](COP(=O)([O-])[O-])OCC[C@H](C)CCC[C@H](C)CCC[C@H](C)CCCC(C)C
- 8 x A [hydrogen acceptor]: CHEBI:13193; formula R, charge 0; SMILES *
Right side:
- 2,3-bis-O-(geranylgeranyl)-sn-glycerol 1-phosphate [2,3-bis-O-(geranylgeranyl)-sn-glycerol 1-phosphate(2−)]: CHEBI:58837; formula C43H71O6P, charge -2; SMILES CC(C)=CCC/C(C)=C/CC/C(C)=C/CC/C(C)=C/COC[C@@H](COP(=O)([O-])[O-])OC/C=C(\C)CC/C=C(\C)CC/C=C(\C)CCC=C(C)C
- 8 x AH2 [hydrogen donor]: CHEBI:17499; formula H2R, charge 0; SMILES [H]*[H]
Reaction SMILES (left to right): CC(C)CCC[C@@H](C)CCC[C@@H](C)CCC[C@@H](C)CCOC[C@@H](COP(=O)([O-])[O-])OCC[C@H](C)CCC[C@H](C)CCC[C@H](C)CCCC(C)C.*.*.*.*.*.*.*.*>>CC(C)=CCC/C(C)=C/CC/C(C)=C/CC/C(C)=C/COC[C@@H](COP(=O)([O-])[O-])OC/C=C(\C)CC/C=C(\C)CC/C=C(\C)CCC=C(C)C.[H]*[H].[H]*[H].[H]*[H].[H]*[H].[H]*[H].[H]*[H].[H]*[H].[H]*[H]
Status: approved, chemically balanced.

Enzymes curated in Swiss-Prot (23 proteins, 19 organisms):
- Archaeoglobus fulgidus (strain ATCC 49558 / DSM 4304 / JCM 9628 / NBRC 100126 / VC-16): AF_0464, Digeranylgeranylglycerophospholipid reductase (O29786; physiological direction right-to-left; experimental; PMID:17288560)
- Sulfolobus acidocaldarius (strain ATCC 33909 / DSM 639 / JCM 8929 / NBRC 15157 / NCIMB 11770): Saci_0986, Digeranylgeranylglycerophospholipid reductase (Q4JA33; physiological direction right-to-left; experimental; PMID:18375567)
- Haloferax volcanii (strain ATCC 29605 / DSM 3757 / JCM 8879 / NBRC 14742 / NCIMB 2012 / VKM B-1768 / DS2) (Halobacterium volcanii): HVO_1799, Digeranylgeranylglycerophospholipid reductase (D4GSC3; physiological direction right-to-left; curator inference)
- Methanobrevibacter smithii (strain ATCC 35061 / DSM 861 / OCM 144 / PS): Msm_1701, Digeranylgeranylglycerophospholipid reductase (A5UNX8; physiological direction right-to-left; by sequence model)
- Methanocaldococcus jannaschii (strain ATCC 43067 / DSM 2661 / JAL-1 / JCM 10045 / NBRC 100440) (Methanococcus jannaschii): MJ0532, Digeranylgeranylglycerophospholipid reductase (Q57952; physiological direction right-to-left; by sequence model)
- Methanococcus aeolicus (strain ATCC BAA-1280 / DSM 17508 / OCM 812 / Nankai-3): Maeo_1307, Digeranylgeranylglycerophospholipid reductase (A6UWL1; physiological direction right-to-left; by sequence model)
- Methanococcus maripaludis (strain C5 / ATCC BAA-1333): MmarC5_1250, Digeranylgeranylglycerophospholipid reductase (A4FZB4; physiological direction right-to-left; by sequence model)
- Methanococcus maripaludis (strain C6 / ATCC BAA-1332): MmarC6_0522, Digeranylgeranylglycerophospholipid reductase (A9A6R1; physiological direction right-to-left; by sequence model)
- Methanococcus maripaludis (strain C7 / ATCC BAA-1331): MmarC7_1386, Digeranylgeranylglycerophospholipid reductase (A6VJ23; physiological direction right-to-left; by sequence model)
- Methanococcus maripaludis (strain DSM 14266 / JCM 13030 / NBRC 101832 / S2 / LL): MMP0388, Digeranylgeranylglycerophospholipid reductase (Q6M083; physiological direction right-to-left; by sequence model)
- Methanococcus vannielii (strain ATCC 35089 / DSM 1224 / JCM 13029 / OCM 148 / SB): Mevan_1375, Digeranylgeranylglycerophospholipid reductase (A6US00; physiological direction right-to-left; by sequence model)
- Methanopyrus kandleri (strain AV19 / DSM 6324 / JCM 9639 / NBRC 100938): MK1645, Digeranylgeranylglycerophospholipid reductase 2 (Q8TUV8; physiological direction right-to-left; by sequence model); MK1443, Digeranylgeranylglycerophospholipid reductase 1 (Q8TVE9; physiological direction right-to-left; by sequence model)
- Methanosphaera stadtmanae (strain ATCC 43021 / DSM 3091 / JCM 11832 / MCB-3): Msp_1307, Digeranylgeranylglycerophospholipid reductase 3 (Q2NER9; physiological direction right-to-left; by sequence model); Msp_1062, Digeranylgeranylglycerophospholipid reductase 2 (Q2NFF7; physiological direction right-to-left; by sequence model); Msp_0874, Digeranylgeranylglycerophospholipid reductase 1 (Q2NFZ1; physiological direction right-to-left; by sequence model)
- Methanothermobacter thermautotrophicus (strain ATCC 29096 / DSM 1053 / JCM 10044 / NBRC 100330 / Delta H) (Methanobacterium thermoautotrophicum): MTH_277, Digeranylgeranylglycerophospholipid reductase 1 (O26377; physiological direction right-to-left; by sequence model); MTH_1718, Digeranylgeranylglycerophospholipid reductase 2 (O27753; physiological direction right-to-left; by sequence model)
- Pyrococcus abyssi (strain GE5 / Orsay): PYRAB01640, Digeranylgeranylglycerophospholipid reductase (Q9V2B0; physiological direction right-to-left; by sequence model)
- Pyrococcus furiosus (strain ATCC 43587 / DSM 3638 / JCM 8422 / Vc1): PF0097, Digeranylgeranylglycerophospholipid reductase (Q8U4J0; physiological direction right-to-left; by sequence model)
- Pyrococcus horikoshii (strain ATCC 700860 / DSM 12428 / JCM 9974 / NBRC 100139 / OT-3): PH0181, Digeranylgeranylglycerophospholipid reductase (O57920; physiological direction right-to-left; by sequence model)
- Thermococcus gammatolerans (strain DSM 15229 / JCM 11827 / EJ3): TGAM_1305, Digeranylgeranylglycerophospholipid reductase (C5A6E5; physiological direction right-to-left; by sequence model)
- Thermococcus kodakarensis (strain ATCC BAA-918 / JCM 12380 / KOD1) (Pyrococcus kodakaraensis (strain KOD1)): TK1088, Digeranylgeranylglycerophospholipid reductase (Q5JE27; physiological direction right-to-left; by sequence model)

Literature: PMID:18375567

These participants make up RHEA:64368: 2,3-bis-O-(phytanyl)-sn-glycerol 1-phosphate + 8 A = 2,3-bis-O-(geranylgeranyl)-sn-glycerol 1-phosphate + 8 AH2
Specific form of: a 2,3-bis-O-phytanyl-sn-glycerol 1-phospholipid + 8 A = a 2,3-bis-O-(geranylgeranyl)-sn-glycerol 1-phospholipid + 8 AH2 (RHEA:64376)
General form of 3 reaction(s):
- 2,3-bis-O-(phytanyl)-sn-glycerol 1-phosphate + 8 NADP(+) = 2,3-bis-O-(geranylgeranyl)-sn-glycerol 1-phosphate + 8 NADPH + 8 H(+) (RHEA:36035)
- 2,3-bis-O-(phytanyl)-sn-glycerol 1-phosphate + 8 NAD(+) = 2,3-bis-O-(geranylgeranyl)-sn-glycerol 1-phosphate + 8 NADH + 8 H(+) (RHEA:36039)
- 2,3-bis-O-(phytanyl)-sn-glycerol 1-phosphate + 8 oxidized 2[4Fe-4S]-[ferredoxin] = 2,3-bis-O-(geranylgeranyl)-sn-glycerol 1-phosphate + 8 reduced 2[4Fe-4S]-[ferredoxin] + 16 H(+) (RHEA:36159)
